EC 2.5.1.97: pseudaminic acid synthase (BRENDA)
MetaCyc pathways: CMP-pseudaminate biosynthesis

Protein in Campylobacter jejuni: studied in [Chou 2005]
Natural substrates and products in Campylobacter jejuni: phosphoenolpyruvate + 2,4-diacetamido-2,4,6-trideoxy-beta-L-altropyranose + H2O -> phosphate + 5,7-bis(acetylamino)-3,5,7,9-tetradeoxy-L-glycero-alpha-L-manno-2-nonulopyranosonic acid (pseudaminic acid biosynthesis) [Chou 2005]
Substrates and products in Campylobacter jejuni: N-acetyl-D-mannosamine can not replace 2,4-diacetamido-2,4,6-trideoxy-beta-L-altropyranose as a substrate indicating that the enzyme does not possess detectable sialic acid synthase activity [Chou 2005]; phosphoenolpyruvate + 2,4-diacetamido-2,4,6-trideoxy-beta-L-altropyranose + H2O -> phosphate + 5,7-bis(acetylamino)-3,5,7,9-tetradeoxy-L-glycero-alpha-L-manno-2-nonulopyranosonic acid (phosphoenolpyruvate attacks the si-face of the aldehyde of 2,4-diacetamido-2,4,6-trideoxy-beta-L-altropyranose to generate an (S)-configuration at C-4. The proposed catalytic mechanism of pseudaminic acid synthase is the attack of the C-3 of PEP to the aldehyde of the open chain form of 6-deoxy-AltdiNAc and an attack of water to the C-2 of phosphoenolpyruvate to form a tetrahedral intermediate. The tetrahedral intermediate then collapses to release inorganic phosphate and form the open chain form of pseudaminic acid that cyclizes to the pyranose form in solution) [Chou 2005]
Metals and ions in Campylobacter jejuni: Ca2+ (pseudaminic acid synthase requires the presence of a divalent metal ion for catalysis. Addition of 10 mM Mg2+ results in 30% of the activity obtained with 10 mM Co2+) [Chou 2005]; Co2+ (pseudaminic acid synthase requires the presence of a divalent metal ion for catalysis. The highest values are observed in the presence of Mn2+ and Co2+ (10 mM)) [Chou 2005]; Mg2+ (pseudaminic acid synthase requires the presence of a divalent metal ion for catalysis. Addition of 10 mM Mg2+ results in 48% of the activity obtained with 10 mM Co2+) [Chou 2005]; Mn2+ (pseudaminic acid synthase requires the presence of a divalent metal ion for catalysis. The highest values are observed in the presence of Mn2+ and Co2+ (10 mM)) [Chou 2005]; Ni2+ (pseudaminic acid synthase requires the presence of a divalent metal ion for catalysis. Addition of 10 mM Mg2+ results in 26% of the activity obtained with 10 mM Co2+) [Chou 2005]
KM in Campylobacter jejuni: 0.0065 mM for phosphoenolpyruvate (pH 7.4, 25°C) [Chou 2005]; 0.0095 mM for 2,4-diacetamido-2,4,6-trideoxy-beta-L-altropyranose (pH 7.4, 25°C) [Chou 2005]
kcat in Campylobacter jejuni: 0.65 s-1 for 2,4-diacetamido-2,4,6-trideoxy-beta-L-altropyranose (pH 7.4, 25°C) [Chou 2005]
Function in Campylobacter jejuni: physiological function (Campylobacter jejuni and Campylobacter coli are the main causes of bacterial diarrhea worldwide. In all of these pathogenic organisms, the flagellin proteins are heavily glycosylated with pseudaminic acid (the product of the PseI catalyzed reaction). The presence of 5,7-bis(acetylamino)-3,5,7,9-tetradeoxy-L-glycero-alpha-L-manno-2-nonulopyranosonic acid is required for the proper development of the flagella and is thereby necessary for motility in, and invasion of, the host) [Chou 2005]
Subunits in Campylobacter jejuni: x * 38647, calculated from sequence [Chou 2005]; x * 38670, electrospray ionization-mass spectrometry, SDS-PAGE [Chou 2005]
Molecular weight in Campylobacter jejuni: 38647 Da (x * 38647, calculated from sequence) [Chou 2005]; 38670 Da (x * 38670, electrospray ionization-mass spectrometry, SDS-PAGE) [Chou 2005]
pH optimum in Campylobacter jejuni: 7 [Chou 2005]
Cloning in Campylobacter jejuni: overexpression in Escherichia coli [Chou 2005]
Names used in Campylobacter jejuni: NeuB3 [Chou 2005]; PseG [Chou 2005]

Protein in Helicobacter pylori: studied in [Schoenhofen 2006]
Natural substrates and products in Helicobacter pylori: phosphoenolpyruvate + 2,4-diacetamido-2,4,6-trideoxy-beta-L-altropyranose + H2O -> phosphate + 5,7-bis(acetylamino)-3,5,7,9-tetradeoxy-L-glycero-alpha-L-manno-2-nonulopyranosonic acid (pseudaminic acid biosynthesis) [Schoenhofen 2006]
Substrates and products in Helicobacter pylori: phosphoenolpyruvate + 2,4-diacetamido-2,4,6-trideoxy-beta-L-altropyranose + H2O -> phosphate + 5,7-bis(acetylamino)-3,5,7,9-tetradeoxy-L-glycero-alpha-L-manno-2-nonulopyranosonic acid (combining the five enzymes of pseudaminic acid biosynthesis (PseB, PseC, PseH, PseG, PseI) in a one-pot reaction results in 100% conversion of UDP-N-acetylglucosamine to pseudaminic acid after 20 h) [Schoenhofen 2006]
Cloning in Helicobacter pylori: expression in Escherichia coli [Schoenhofen 2006]
Names used in Helicobacter pylori: PseI [Schoenhofen 2006]

References:
[Schoenhofen 2006] Schoenhofen, I.C.; McNally, D.J.; Brisson, J.; Logan, S.M. Elucidation of the CMP-pseudaminic acid pathway in Helicobacter pylori: synthesis from UDP-N-acetylglucosamine by a single enzymatic reaction (2006), Glycobiology, 16, 8C-14C.
[Chou 2005] Chou, W.K.; Dick, S.; Wakarchuk, W.W.; Tanner, M.E. Identification and characterization of NeuB3 from Campylobacter jejuni as a pseudaminic acid synthase (2005), J. Biol. Chem., 280, 35922-35928.